Pathway figure: Proteasome Inhibitors Interrupt the Activation of Non-Canonical NFKB Signaling Pathway and Induce Cell Apoptosis in Cytarabine-Resistant HL60 Cells
Paper: Proteasome Inhibitors Interrupt the Activation of Non-Canonical NF-κB Signaling Pathway and Induce Cell Apoptosis in Cytarabine-Resistant HL60 Cells. Shuo-Yu Wang, et al. Int J Mol Sci. 2022 Jan;23(1):361. PMC8745175, F5

Caption: A schematic of the possible mechanism through which proteasome inhibitors induce cell apoptosis through regulation of the non-canonical NF-κB signaling pathway in R HL60 cells.
